Organism: Edwardsiella ictaluri (strain 93-146)

Sub-pathway: 2-hydroxy-3-oxobutyl phosphate from D-ribulose 5-phosphate
Step 1 of 1: 3,4-dihydroxy-2-butanone 4-phosphate synthase, gene ribB (NT01EI_0545), UniProt C5BHH8, EC 4.1.99.12
  D-ribulose 5-phosphate = (2S)-2-hydroxy-3-oxobutyl phosphate + formate + H(+) [RHEA:18457]
  Cofactors: Mg(2+), Mn(2+)
  Evidence for the pathway: by sequence model

Sub-pathway: riboflavin from 2-hydroxy-3-oxobutyl phosphate and 5-amino-6-(D-ribitylamino)uracil
Step 1 of 2: 6,7-dimethyl-8-ribityllumazine synthase, gene ribH (NT01EI_1057), UniProt C5BCH5, EC 2.5.1.78
  (2S)-2-hydroxy-3-oxobutyl phosphate + 5-amino-6-(D-ribitylamino)uracil = 6,7-dimethyl-8-(1-D-ribityl)lumazine + phosphate + 2 H2O + H(+) [RHEA:26152]
  Function: Catalyzes the formation of 6,7-dimethyl-8-ribityllumazine by condensation of 5-amino-6-(D-ribitylamino)uracil with 3,4-dihydroxy-2-butanone 4-phosphate. This is the penultimate step in the biosynthesis of riboflavin.
  Evidence for the pathway: by sequence model

Pathway: riboflavin biosynthesis (cofactor biosynthesis) in Edwardsiella ictaluri (strain 93-146).
